Napb (MGI:MGI:104562)
Organism: Mus musculus
Type: Gene Ontology causal activity model

Annotated activities:
- Napb acts causally upstream of or within synaptic transmission, glutamatergic (occurs in hippocampus) [genetic interaction: PMID 21040848]
- Napb acts causally upstream of or within regulation of synaptic vesicle priming [genetic interaction: PMID 21040848]
- Napb acts causally upstream of or within SNARE complex disassembly (occurs in hippocampus; occurs in CNS neuron (sensu Vertebrata)) [genetic interaction: PMID 21040848]
- Napb has protein binding; input Vamp2; occurs in CNS neuron (sensu Vertebrata); occurs in hippocampus [physical interaction: PMID 21040848]
- Napb has protein binding; input Snap25; occurs in CNS neuron (sensu Vertebrata); occurs in hippocampus [physical interaction: PMID 21040848]
- Napb has protein binding; input Napa; occurs in CNS neuron (sensu Vertebrata); occurs in hippocampus [physical interaction: PMID 21040848]
- Napb has protein binding; input Stx1a [physical interaction: PMID 21040848]
- Napb has syntaxin binding [direct assay: PMID 14755058]
Other statements:
- Napb (part of synaptobrevin 2-SNAP-25-syntaxin-1a complex (located in CNS neuron (sensu Vertebrata) (part of hippocampus))) [direct assay: PMID 21040848]